Reaction: 2 H(+) + Nucleoside-3-5-bisphosphate + H2O = nucleoside 5'-phosphate + phosphate
Mass and charge balanced.

The same reaction in each source database:
- ModelSEED: H2O + Nucleoside-3-5-bisphosphate = Phosphate + Nucleoside-Monophosphates

Names: 3',5'-nucleoside bisphosphate phosphatase
EC numbers: 3.1.3.97 (3',5'-nucleoside bisphosphate phosphatase)
Source identifiers: ModelSEED rxn46371
MetaNetX MNXR186837
